Galactosemia
Source: PathBank, through Pathway Commons. Organism: Homo sapiens.
These relations were computed from reaction records, so a cited paper may support only one of the underlying steps.

Network:
AKR1B1 catalyses a step that precedes the step catalysed by GCK.
B4GALT1 catalyses a step that precedes the step catalysed by LCT [PMID 6786877, 11947697].
GALE catalyses a step that precedes the step catalysed by UGP2 [PMID 9119383, 11117433].
GALK1 catalyses a step that precedes the step catalysed by GALE; GALT [PMID 1897530, 2011574, 7542884, 8198125, 8551426, 12694189 and 1 more].
GALT catalyses a step that precedes the step catalysed by UGP2 [PMID 1897530, 2011574, 5348606, 5427280, 8631325].
GCK catalyses a step that precedes the step catalysed by G6PC1; PGM1 [PMID 1871135, 2533352, 4829444, 7150652, 7902568, 8325892 and 8 more].
GLA catalyses a step that precedes the step catalysed by AKR1B1, GAA.
GLB1 catalyses a step that precedes the step catalysed by AKR1B1, GALK1, GLA, LCT.
LCT catalyses a step that precedes the step catalysed by B4GALT1 [PMID 6786877, 11947697, 12594539]; GALK1.
UGP2 catalyses a step that precedes the step catalysed by GALT [PMID 1897530, 2011574, 5348606, 5427280, 8198125, 8551426 and 2 more]; PGM1 [PMID 4829444, 9119383].
Each of UDP-D-glucose, diphosphate(4-) is consumed under control of UGP2.
ATP is consumed under control of GALK1, GCK.
Each of 3-O-beta-D-galactopyranosyl-sn-glycerol, stachyose, myo-inositol, alpha-D-galactosyl-(1->3)-1D-myo-inositol, alditol, D-glucitol, melibiitol, melibiose, manninotriose, Raffinose, D-mannopyranose, epimelibiose is consumed under control of GLA.
D-glucopyranose 1-phosphate is consumed under control of GALT, PGM1.
alpha-D-glucose is consumed under control of G6PC1, LCT; GCK [PMID 1502186, 1545870, 1570017, 1871135, 7150652, 8325892 and 8 more]; HK1 [PMID 1871135, 7150652, 7655856, 8325892, 8786021, 9493266 and 5 more].
sucrose is consumed under control of GAA.
phosphate(3-) is consumed under control of G6PC1.
alpha-D-galactose is consumed under control of AKR1B1, GLA, LCT; GALK1 [PMID 12694189].
Each of alpha-lactose, galactan is consumed under control of GLB1.
D-glucopyranose is consumed under control of B4GALT1 [PMID 11419947, 11947697].
UDP-alpha-D-galactose is consumed under control of B4GALT1, GALE, GALT.
UDP-D-glucose is used to produce UTP [PMID 17478001]; D-glucopyranose 1-phosphate.
ATP is used to produce ADP, D-glucopyranose 6-phosphate, alpha-D-galactose 1-phosphate.
3-O-beta-D-galactopyranosyl-sn-glycerol is used to produce alditol, alpha-D-galactose.
D-glucopyranose 1-phosphate is used to produce D-glucopyranose 6-phosphate, UDP-D-glucose, alpha-D-galactose 1-phosphate.
stachyose is used to produce Raffinose, alpha-D-galactose.
myo-inositol is used to produce alpha-D-galactosyl-(1->3)-1D-myo-inositol.
alpha-D-galactosyl-(1->3)-1D-myo-inositol is used to produce alpha-D-galactose, myo-inositol.
alditol is used to produce 3-O-beta-D-galactopyranosyl-sn-glycerol.
D-glucitol is used to produce melibiitol.
alpha-D-glucose is used to produce ADP, D-glucopyranose 6-phosphate, alpha-lactose.
sucrose is used to produce beta-D-fructofuranose; D-glucopyranose [PMID 1560017, 3143729].
diphosphate(4-) is used to produce D-glucopyranose 1-phosphate, UTP.
phosphate(3-) is used to produce D-glucopyranose 6-phosphate.
melibiitol is used to produce D-glucitol, alpha-D-galactose.
Each of melibiose, alpha-lactose, galactan is used to produce alpha-D-galactose.
alpha-D-galactose is used to produce 3-O-beta-D-galactopyranosyl-sn-glycerol, ADP, alpha-D-galactose 1-phosphate, alpha-D-galactosyl-(1->3)-1D-myo-inositol, alpha-lactose, epimelibiose, galactitol, melibiitol.
manninotriose is used to produce alpha-D-galactose, melibiose.
Raffinose is used to produce alpha-D-galactose, sucrose.
D-glucopyranose is used to produce UDP, alpha-lactose.
D-mannopyranose is used to produce epimelibiose.
epimelibiose is used to produce D-mannopyranose, alpha-D-galactose.
UDP-alpha-D-galactose is used to produce UDP, UDP-D-glucose, alpha-D-galactose 1-phosphate, alpha-D-galactosyl-(1->3)-1D-myo-inositol, alpha-lactose.
AKR1B1 controls production of galactitol [PMID 12704219].
B4GALT1 controls production of UDP, alpha-lactose.
G6PC1 controls production of D-glucopyranose 6-phosphate.
GAA controls production of beta-D-fructofuranose; D-glucopyranose [PMID 3049072, 5466143].
GALE controls production of UDP-D-glucose.
GALK1 controls production of ADP; alpha-D-galactose 1-phosphate [PMID 7542884].
GALT controls production of UDP-D-glucose, alpha-D-galactose 1-phosphate.
GCK controls production of ADP; D-glucopyranose 6-phosphate [PMID 8325892].
GLA controls production of 3-O-beta-D-galactopyranosyl-sn-glycerol, D-glucitol, D-mannopyranose, Raffinose, alditol, alpha-D-galactosyl-(1->3)-1D-myo-inositol, epimelibiose, melibiitol, melibiose, myo-inositol, sucrose; alpha-D-galactose [PMID 39940, 3014515, 7504405, 8370580, 8804427, 12471562 and 2 more].
GLB1 controls production of alpha-D-galactose [PMID 1907800, 1928092, 5822067, 8370580, 10942779, 15714521 and 2 more].
HK1 controls production of D-glucopyranose 6-phosphate [PMID 1637300].
LCT controls production of alpha-lactose.
PGM1 controls production of D-glucopyranose 6-phosphate [PMID 2533352].
UGP2 controls production of D-glucopyranose 1-phosphate, UTP.
UDP-D-glucose reacts with diphosphate(4-).
ATP reacts with alpha-D-galactose, alpha-D-glucose.
Each of D-glucopyranose 1-phosphate, D-glucopyranose reacts with UDP-alpha-D-galactose.
Each of myo-inositol, alditol, D-glucitol reacts with alpha-D-galactose.
alpha-D-glucose reacts with alpha-D-galactose, phosphate(3-).
alpha-D-galactose reacts with D-mannopyranose.

Genes (14): AKR1B1, B4GALT1, G6PC1, GAA, GALE, GALK1, GALT, GCK, GLA, GLB1, HK1, LCT, PGM1, UGP2
Small molecules (31): 3-O-beta-D-galactopyranosyl-sn-glycerol; ADP; ATP; D-glucitol; D-glucopyranose; D-glucopyranose 1-phosphate; D-glucopyranose 6-phosphate; D-mannopyranose; Raffinose; UDP; UDP-D-glucose; UDP-alpha-D-galactose; UTP; alditol; alpha-D-galactose; alpha-D-galactose 1-phosphate; alpha-D-galactosyl-(1->3)-1D-myo-inositol; alpha-D-glucose; alpha-lactose; beta-D-fructofuranose; diphosphate(4-); epimelibiose; galactan; galactitol; manninotriose; melibiitol; melibiose; myo-inositol; phosphate(3-); stachyose; sucrose